MNXR172815: glycine hydroxymethyltransferase

Reaction: 5,10-methylenetetrahydropteroyl di-L-glutamate + 3 H(+) + glycine + H2O = THF-L-glutamate + L-serine
Mass and charge balanced.
Compounds:
- 5,10-methylenetetrahydropteroyl di-L-glutamate (MNXM1101271; metacycM:CPD-17118), C25H27N8O9, charge -3, SMILES NC1=NC(=O)C2=C(NC[C@@H]3CN(C4=CC=C(C(=O)N[C@@H](CCC(=O)N[C@@H](CCC(=O)[O-])C(=O)[O-])C(=O)[O-])C=C4)CN23)N1
- H(+) (MNXM1; mnx:PROTON), H, charge 1, SMILES [H+]
- glycine (MNXM29; chebi:57305), C2H5NO2, charge 0, SMILES [NH3+]CC(=O)[O-]
- H2O (WATER; mnx:WATER), H2O, charge 0, SMILES [H]O[H]
- THF-L-glutamate (MNXM1104336; keggC:C09332), C24H30N8O9, charge 0, SMILES NC1=NC2=C(N[C@@H](CNC3=CC=C(C(=O)N[C@@H](CCC(=O)N[C@@H](CCC(=O)O)C(=O)O)C(=O)O)C=C3)CN2)C(=O)N1
- L-serine (MNXM737787; chebi:33384), C3H7NO3, charge 0, SMILES [NH3+][C@@H](CO)C(=O)[O-]
EC numbers: 2.1.2.1 (glycine hydroxymethyltransferase)

The same reaction in each source database:
- SABIO-RK 15030: L-Serine + Tetrahydropteroyl di-L-glutamate = H2O + Glycine + 5,10-Methylenetetrahydropteroyl di-L-glutamate
